Organism: Homo sapiens

Receptors in cell-cell communication lists:
CD300E (CMRF35-like molecule 2): listed by Cellinker (via LIANA)
IFNGR1 (Interferon gamma receptor 1): listed by Cellinker (via LIANA)
NETO2 (Neuropilin and tolloid-like protein 2): listed by Cellinker (via LIANA)

Ligand: LILRA1
Protein name: Leukocyte immunoglobulin-like receptor subfamily A member 1